3,6-anhydrogalactose
Rattus norvegicus, Comparative Toxicogenomics Database, MeSH C117625

Effects on cell and tissue processes:
- [Acetaminophen affects cellular metabolic process] which results in increased secretion of 3,6-anhydrogalactose, in Kidney Tubules, Proximal, Epithelial Cells (PMID 33387578)
- [Gentamicins affects cellular metabolic process] which results in increased secretion of 3,6-anhydrogalactose, in Kidney Tubules, Proximal, Epithelial Cells (PMID 33387578)
